Transport; Inner Membrane in Escherichia coli O55:H7 str. CB9615
Subsystem of iG2583_1286, a genome-scale metabolic model of Escherichia coli O55:H7 str. CB9615. It holds 12 reactions and 1 gene.

- Acetoacetate [periplasm] + H+ [periplasm] <-> Acetoacetate [cytosol] + H+ [cytosol]. Acetoacetate transport via proton symport  (periplasm), no gene assigned.
- Cytidine [periplasm] + H+ [periplasm] <-> Cytidine [cytosol] + H+ [cytosol]. Cytidine transport in via proton symport (periplasm), no gene assigned.
- H+ [periplasm] + S-Methyl-L-methionine [periplasm] -> H+ [cytosol] + S-Methyl-L-methionine [cytosol]. S-methylmethionine permease (periplasm), no gene assigned.
- Butyrate (n-C4:0) [periplasm] + H+ [periplasm] <-> Butyrate (n-C4:0) [cytosol] + H+ [cytosol]. Butyrate transport via proton symport, reversible (periplasm), no gene assigned.
- 2(alpha-D-Mannosyl)-D-glycerate [periplasm] + Phosphoenolpyruvate [cytosol] -> 2(alpha-D-Mannosyl-6-phosphate)-D-glycerate [cytosol] + Pyruvate [cytosol]. 2-O-alpha-mannosyl-D-glycerate transport via PEP:Pyr PTS (periplasm), no gene assigned.
- H+ [periplasm] + L-Idonate [periplasm] <-> H+ [cytosol] + L-Idonate [cytosol]. L-idonate transport via proton symport, reversible (periplasm) (EC 3.6.3), no gene assigned.
- 5-Dehydro-D-gluconate [periplasm] + H+ [periplasm] <-> 5-Dehydro-D-gluconate [cytosol] + H+ [cytosol]. 5-Dehydro-D-gluconate transport via proton symport, reversible (periplasm), no gene assigned.
- H+ [periplasm] + L-Xylulose [periplasm] -> H+ [cytosol] + L-Xylulose [cytosol]. L-xylulose transport in via proton symport (periplasm), no gene assigned.
- D-Allose [periplasm] + ATP [cytosol] + H2O [cytosol] -> ADP [cytosol] + D-Allose [cytosol] + H+ [cytosol] + Phosphate [cytosol]. D-allose transport via ABC system (periplasm), no gene assigned.
- H+ [periplasm] + Xanthosine [periplasm] <-> H+ [cytosol] + Xanthosine [cytosol]. Xanthosine transport via proton symport (periplasm), no gene assigned.
- H+ [periplasm] + Uridine [periplasm] <-> H+ [cytosol] + Uridine [cytosol]. Uridine transport in via proton symport (periplasm), no gene assigned.
- H+ [cytosol] + Indole [cytosol] -> H+ [periplasm] + Indole [periplasm]. Indole transport via proton symport, irreversible (periplasm), encoded by acrA [G2583_0575].